Reaction: CMP (MNXM1103302) + N-acetylneuraminosyl-D-galactosyl-N-acetyl-D-galactosaminyl-(N-acetylneuraminosyl)-D-galactosyl-D-glucosylceramide dianion (MNXM163472) = CMP-N-acetyl-beta-neuraminate (MNXM1103953) + GM1b (MNXM735779)
Not balanced or not checked.

The same reaction in each source database:
- BiGG: H+ + CMP C9H12N3O8P + N-acetylneuraminosyl-D-galactosyl-N-acetyl-D-galactosaminyl-(N-acetylneuraminosyl)-D-galactosyl-D-glucosylceramide dianion = CMP-N-acetylneuraminate + GM1b

Names: Alpha-N-acetylgalactosaminide alpha-2,6-sialyltransferase 3

Source identifiers: BiGG ST6GALNAC31_cho
MetaNetX MNXR104572
